Understanding pRb: toward the necessary development of targeted treatments for retinoblastoma
Understanding pRb: toward the necessary development of targeted treatments for retinoblastoma. Uma M. Sachdeva, et al. J Clin Invest. 2012 Feb 1;122(2):425-434. PMC3266776, F3

(A) In response to proliferative signals, cellular levels of Skp2 increase, resulting in Skp2 binding to p27 and targeting it for degradation. This degradation of p27 relieves p27-mediated inhibition of the cyclin E–CDK2 complex during late G1, allowing for phosphorylation and inactivation of pRb and promoting G1 progression to S phase. (B) In the absence of proliferative signals, pRb is hypophosphorylated and binds to Skp2, preventing it from binding to p27. Skp2 is then complexed with APC/CCdh1 and is targeted for proteasomal degradation. Free p27 is then able to bind cyclin E–CDK2 and inhibit its activity, resulting in continued pRb activity and G1 cell cycle arrest.

Possible Homo sapiens genes, matched automatically to the figure's text: IFI27, PSMD9, ZNRD2, DCTN6, TMED7, H3P23, SKP2, UXT, RB1, APC, PROC
